Pathway figure: New triazolothiadiazine derivative inhibits stemness and induces cell death in HCC by oxidative stress dependent JNK pathway activation
Paper: A new triazolothiadiazine derivative inhibits stemness and induces cell death in HCC by oxidative stress dependent JNK pathway activation. Deniz Cansen Kahraman, et al. Sci Rep. 2022;12:15139. PMC9452548, F8

Caption: Illustration of molecular mechanisms involved in response to compound 7b treatment in HCC cell lines. 7b blocks cell proliferation through induction of ROS accumulation and JNK pathway activation which further stimulates transcription of genes related to apoptosis and cell cycle arrest. As a result, G2/M arrest (through the regulatory effect of p53 and p21), and apoptosis (through intrinsic pathway) are observed. 7b is also a potent compound acting on cancer stemness and migration capacity of HCC cell lines. This figure was created with BioRender.com.
